piperazine derivatives biosynthetic gene cluster (FunBGCs FBGC00403)

Organism: Aspergillus flavus NRRL3357
Core enzymes: NRPS-like

Genes, in cluster order
- inaE (G4B84_009365; XP_041148902.1; 371 aa, -): alcohol dehydrogenase InaE
- inaA (G4B84_009366; XP_041148903.1; 1042 aa, -): NRPS-like carboxylic acid reductase InaA
- inaB (G4B84_009367; XP_041148904.1; 334 aa, +): short-chain dehydrogenase/reductase InaB
- inaC (G4B84_009368; XP_041148905.1; 524 aa, -): cytochrome P450 monooxygenase InaC
- inaD (G4B84_009369; XP_041148906.1; 516 aa, +): cytochrome P450 monooxygenase InaD
- inaF (G4B84_009370; XP_041148907.1; 494 aa, -): major facilitator superfamily transporter InaF

References: PMID 23281040, doi:10.1002/anie.201207456